Organism: Gallus gallus
Source: miRTarBase
Content: experimentally tested microRNA to target interactions; genes are those of the organism named

Repressed targets with strong evidence (1):
- SLC13A2 (solute carrier family 13 member 2): qRT-PCR, Fluorescence reporter assay; PMID 23100621

microRNA: gga-miR-1812-5p
